PDXDC1 protein (gene PDXDC1, UniProt Q86XE2, HMDBP08999, locus 16p13.11)

Organism: Homo sapiens
Type: enzyme
General function: Involved in carboxy-lyase activity
Domains: Pyridoxal_deC (PF00282)

Associated metabolites
Pyridoxal 5'-phosphate

Gene Ontology
Function: binding; catalytic activity; lyase activity; carbon-carbon lyase activity; carboxy-lyase activity; cofactor binding; pyridoxal phosphate binding
Process: metabolic process; cellular metabolic process; organic acid metabolic process; oxoacid metabolic process; carboxylic acid metabolic process

References
PMID 15489334